low affinity immunoglobulin gamma Fc receptor II-c
KEGG ortholog K16824
Symbol: FCGR2C, CD32

Pathways:
* Phagosome (map04145)
* Osteoclast differentiation (map04380)
* Leishmaniasis (map05140)
* Staphylococcus aureus infection (map05150)
* Tuberculosis (map05152)

Diseases:
* Immune thrombocytopenia (H01240)

Functional classification:
* KEGG Orthology (KO) > Brite Hierarchies > Protein families: genetic information processing > Membrane trafficking
* KEGG Orthology (KO) > Brite Hierarchies > Protein families: signaling and cellular processes > CD molecules
* Membrane trafficking > Endocytosis > Phagocytosis > Fc receptors
* CD molecules > Proteins

Genes in model organisms:
* Homo sapiens (human): FCGR2C

Cross-references:
* GO: 0019770

References:
* Stuart SG et al. Human IgG Fc receptor (hFcRII; CD32) exists as multiple isoforms in macrophages, lymphocytes and IgG-transporting placental epithelium. EMBO J 8:3657-66 (1989) PMID:2531080
